TXNDC5: innate immunity interactions
Curated in InnateDB. Organism: Homo sapiens.

TRIM23 interacts with TXNDC5 (physical association). two hybrid, PMID 25416956